Bordbar2011_TissueSpecific-Hepatocyte_MetabolicNetwork (BioModels MODEL1111070001): Fatty Acid Synthesis
Organism: Homo sapiens
44 reactions and 18 genes.

reaction | equation | compartment | EC | gene rule | PMID
CHLPCTD: choline phosphate cytididyltransferase | Choline phosphate + CTP + H+ => CDPcholine + Diphosphate | cytoplasm | 2.7.7.15 | NM_004845.3 or NM_005017.2 | -
DESAT201n9: stearoyl-CoA desaturase (n-C20:0CoA -> C20:1CoA, n-9) | Eicosanoyl-CoA (n-C20:0CoA) + H+ + NADPH + O2 => eicosenoyl-CoA (C20:1CoA, n-9) + 2 H2O + NADP+ | cytoplasm | - | - | -
FACOAL201n9: fatty-acid--CoA ligase (eicosenoate, C20:1 n-9) | ATP + CoA + eicosenoate (C20:1, n-9) <=> AMP + eicosenoyl-CoA (C20:1CoA, n-9) + Diphosphate | cytoplasm | - | NM_004458.1 or NM_203380.1 or NM_015256.2 or NM_203372.1 or NM_203379.1 or NM_001009185.1 or NM_004457.3 or NM_022977.1 or NM_016234.3 or NM_001995.2 | -
FACOAL120: fatty-acid--CoA ligase (dodecanoate, C12:0) | ATP + CoA + dodecanoate (C12:0) <=> AMP + Dodecanoyl-CoA (n-C12:0CoA) + Diphosphate | cytoplasm | - | NM_203372.1 or NM_203379.1 or NM_015256.2 or NM_004457.3 or NM_022977.1 or NM_016234.3 or NM_001009185.1 or NM_004458.1 or NM_203380.1 or NM_001995.2 | -
FACOAL140: fatty-acid--CoA ligase (tetradecanoate) | ATP + CoA + tetradecanoate (C14:0) <=> AMP + Diphosphate + Tetradecanoyl-CoA (n-C14:0CoA) | cytoplasm | - | NM_001995.2 or NM_203372.1 or NM_203379.1 or NM_015256.2 or NM_022977.1 or NM_016234.3 or NM_001009185.1 or NM_004458.1 or NM_203380.1 or NM_004457.3 | -
DESAT141n7: Myristoyl-CoA desaturase (n-C14:0CoA -> C14:1CoA, n-7) | H+ + NADPH + O2 + Tetradecanoyl-CoA (n-C14:0CoA) => 2 H2O + NADP+ + tetradecenoyl-CoA (C14:1CoA, n-7) | cytoplasm | - | - | -
FACOAL141n7: fatty-acid--CoA ligase (tetradecenoate, C14:1 n-7) | ATP + CoA + tetradecenoate (C14:1, n-7) <=> AMP + Diphosphate + tetradecenoyl-CoA (C14:1CoA, n-7) | cytoplasm | - | NM_004457.3 or NM_022977.1 or NM_016234.3 or NM_004458.1 or NM_203380.1 or NM_015256.2 or NM_203372.1 or NM_203379.1 or NM_001009185.1 or NM_001995.2 | -
FACOAL150: fatty-acid--CoA ligase (heptadecanoate, C15:0) | ATP + CoA + pentadecanoate (C15:0) <=> AMP + pentadecanoyl-CoA (C15:0CoA) + Diphosphate | cytoplasm | - | NM_004458.1 or NM_203380.1 or NM_015256.2 or NM_203372.1 or NM_203379.1 or NM_001009185.1 or NM_004457.3 or NM_022977.1 or NM_016234.3 or NM_001995.2 | -
FACOAL160: fatty-acid--CoA ligase (hexadecanoate) | ATP + CoA + hexadecanoate (n-C16:0) <=> AMP + Palmitoyl-CoA (n-C16:0CoA) + Diphosphate | cytoplasm | 6.2.1.3 | NM_001995.2 or NM_004458.1 or NM_203380.1 or NM_015256.2 or NM_203372.1 or NM_203379.1 or NM_001009185.1 or NM_004457.3 or NM_022977.1 or NM_016234.3 | -
DESAT161n7: Palmitoyl-CoA desaturase (n-C16:0CoA -> C16:1CoA, n-7) | H+ + NADPH + O2 + Palmitoyl-CoA (n-C16:0CoA) => 2 H2O + hexadecenoyl-CoA (C16:1CoA, n-7) + NADP+ | cytoplasm | - | NM_024906.1 or NM_001037582.1 or NM_005063.4 | -
FACOAL161n7: fatty-acid--CoA ligase (hexadecenoate, C16:1 n-7) | ATP + CoA + hexadecenoate (C16:1, n-7) <=> AMP + hexadecenoyl-CoA (C16:1CoA, n-7) + Diphosphate | cytoplasm | - | NM_004457.3 or NM_203372.1 or NM_203379.1 or NM_001009185.1 or NM_022977.1 or NM_016234.3 or NM_004458.1 or NM_203380.1 or NM_015256.2 or NM_001995.2 | -
FACOAL170_n_r: fatty-acid--CoA ligase (heptadecanoate, C17:0) | ATP + CoA + heptadecanoate (C17:0) <=> AMP + heptadecanoyl CoA (C17:0CoA) + Diphosphate | cytoplasm | - | NM_001009185.1 or NM_015256.2 or NM_203379.1 or NM_016234.3 or NM_203380.1 or NM_001995.2 or NM_203372.1 or NM_004457.3 or NM_004458.1 or NM_022977.1 | -
FACOAL180: fatty-acid--CoA ligase (octadecanoate) | ATP + CoA + octadecanoate (n-C18:0) <=> AMP + Diphosphate + Stearyl-CoA (n-C18:0CoA) | cytoplasm | 6.2.1.3 | NM_004458.1 or NM_203380.1 or NM_015256.2 or NM_203372.1 or NM_203379.1 or NM_001009185.1 or NM_004457.3 or NM_022977.1 or NM_016234.3 or NM_001995.2 | -
DESAT181n9: stearoyl-CoA desaturase (n-C18:0CoA -> C18:1CoA, n-9), adipocyte | H+ + NADPH + O2 + Stearyl-CoA (n-C18:0CoA) => 2 H2O + NADP+ + octadecenoyl-CoA (C18:1CoA, n-9) | cytoplasm | - | NM_001037582.1 or NM_024906.1 or NM_005063.4 | -
DESAT182n9: linoleoyl-CoA desaturase (C18:1CoA,n-9 -> C18:2CoA,n-9) | H+ + NADPH + O2 + octadecenoyl-CoA (C18:1CoA, n-9) => 2 H2O + isolinoleoyl-CoA (C18:2CoA,n-9) + NADP+ | cytoplasm | - | NM_004265.2 or NM_021727.3 | -
FACOAL182n9: fatty-acid--CoA ligase (isolinoleate, C18:2 n-9) | ATP + CoA + isolinoleic acid (C18:2, n-9) <=> AMP + isolinoleoyl-CoA (C18:2CoA,n-9) + Diphosphate | cytoplasm | - | NM_203372.1 or NM_203380.1 or NM_015256.2 or NM_001995.2 or NM_004457.3 or NM_004458.1 or NM_022977.1 or NM_203379.1 or NM_016234.3 or NM_001009185.1 | -
FAEL202n9: fatty-acyl-CoA elongation (C20:2CoA, n9) | 5 H+ + isolinoleoyl-CoA (C18:2CoA,n-9) + Malonyl-CoA + 4 NADPH + O2 => CO2 + CoA + eicosadienoyl-CoA (C20:2CoA, n-9) + 3 H2O + 4 NADP+ | cytoplasm | - | - | -
DESAT203n9: eicosadienoyl-CoA desaturase (C20:2CoA,n-9 -> C20:3CoA,n-9) | eicosadienoyl-CoA (C20:2CoA, n-9) + H+ + NADPH + O2 => eicosatrienoyl-CoA (C20:3CoA, n-9) + 2 H2O + NADP+ | cytoplasm | - | NM_013402.3 | -
FACOAL203n9: fatty-acid--CoA ligase (eicosatrienoate, C20:3 n-9) | ATP + CoA + eicosatrienoate (C20:3,n-9) <=> AMP + eicosatrienoyl-CoA (C20:3CoA, n-9) + Diphosphate | cytoplasm | - | NM_203372.1 or NM_203379.1 or NM_001009185.1 or NM_001995.2 or NM_004457.3 or NM_004458.1 or NM_022977.1 or NM_203380.1 or NM_016234.3 or NM_015256.2 | -
FACOAL202n9: fatty-acid--CoA ligase (eicosadienoate, C20:2 n-9) | ATP + CoA + eicosadienoate (C20:2, n-9) <=> AMP + eicosadienoyl-CoA (C20:2CoA, n-9) + Diphosphate | cytoplasm | - | NM_203372.1 or NM_203379.1 or NM_001009185.1 or NM_001995.2 or NM_004457.3 or NM_004458.1 or NM_022977.1 or NM_203380.1 or NM_016234.3 or NM_001009185.1 | -
FACOAL181n9: fatty-acid--CoA ligase (octadecenoate, C18:1 n-9) | ATP + CoA + octadecenoate (C18:1, n-9) <=> AMP + octadecenoyl-CoA (C18:1CoA, n-9) + Diphosphate | cytoplasm | - | NM_203372.1 or NM_203379.1 or NM_203380.1 or NM_015256.2 or NM_004457.3 or NM_022977.1 or NM_001009185.1 or NM_004458.1 or NM_016234.3 or NM_001995.2 | -
FACOAL182n6: fatty-acid--CoA ligase (octadecadienoate, C18:2 n-6) | ATP + CoA + octadecadienoate (C18:2, n-6) <=> AMP + octadecadienoyl-CoA (C18:2CoA, n-6) + Diphosphate | cytoplasm | - | NM_004458.1 or NM_203380.1 or NM_015256.2 or NM_203372.1 or NM_203379.1 or NM_001009185.1 or NM_004457.3 or NM_022977.1 or NM_016234.3 or NM_001995.2 | -
DESAT183n6: Oleoyl-CoA desaturase (C18:2CoA, n6 -> C18:3CoA, n6) | H+ + NADPH + O2 + octadecadienoyl-CoA (C18:2CoA, n-6) => 2 H2O + NADP+ + octadecatrienoyl-CoA (C18:3CoA, n-6) | cytoplasm | - | NM_004265.2 or NM_021727.3 | -
FACOAL183n6: fatty-acid--CoA ligase (octadecadienoate, C18:3 n-6) | ATP + CoA + octadecatrienoate (C18:3, n-6) <=> AMP + octadecatrienoyl-CoA (C18:3CoA, n-6) + Diphosphate | cytoplasm | - | NM_004458.1 or NM_203380.1 or NM_015256.2 or NM_203372.1 or NM_203379.1 or NM_001009185.1 or NM_004457.3 or NM_022977.1 or NM_016234.3 or NM_001995.2 | -
FAEL203n6: fatty-acyl-CoA elongation (n-C20:3CoA, n6) | 5 H+ + Malonyl-CoA + 4 NADPH + O2 + octadecatrienoyl-CoA (C18:3CoA, n-6) => CO2 + CoA + eicosatrienoyl-CoA (C20:3CoA, n-6) + 3 H2O + 4 NADP+ | cytoplasm | - | - | -
DESAT204n6: fatty acyl-CoA desaturase (C20:3CoA, n6 -> C20:4CoA, n6) | eicosatrienoyl-CoA (C20:3CoA, n-6) + H+ + NADH + O2 => eicosatetraenoyl-CoA (C20:4CoA, n-6) + 2 H2O + NAD+ | cytoplasm | - | NM_013402.3 | -
FACOAL204n6: fatty-acid--CoA ligase (eicosatetraenoate, C20:4 n-6) | ATP + CoA + eicosatetraenoate (C20:4, n-6) <=> AMP + eicosatetraenoyl-CoA (C20:4CoA, n-6) + Diphosphate | cytoplasm | - | NM_001009185.1 or NM_203379.1 or NM_203372.1 or NM_022977.1 or NM_004458.1 or NM_004457.3 or NM_016234.3 or NM_015256.2 or NM_203380.1 or NM_001995.2 | -
FAEL224n6: fatty-acyl-CoA elongation (C22:4CoA, n6) | eicosatetraenoyl-CoA (C20:4CoA, n-6) + 5 H+ + Malonyl-CoA + 4 NADPH + O2 => CO2 + CoA + 3 H2O + 4 NADP+ + ocosatetraenoyl-CoA (C22:4CoA, n-6) | cytoplasm | - | - | -
DESAT225n6: fatty acyl-CoA desaturase (C22:4CoA, n6 -> C22:5CoA, n6) | H+ + NADPH + O2 + ocosatetraenoyl-CoA (C22:4CoA, n-6) => docosapentaenoyl-CoA (C22:5CoA, n-6) + 2 H2O + NADP+ | cytoplasm | - | - | -
FACOAL225n6: fatty-acid--CoA ligase (C22:5 n-6) | ATP + CoA + docosapentaenoate (C22:5, n-6) <=> AMP + docosapentaenoyl-CoA (C22:5CoA, n-6) + Diphosphate | cytoplasm | - | NM_001995.2 or NM_004457.3 or NM_022977.1 or NM_016234.3 or NM_001009185.1 or NM_004458.1 or NM_203380.1 or NM_203372.1 or NM_203379.1 or NM_015256.2 | -
FACOAL224n6: fatty-acid--CoA ligase (ocosatetraenoate, C22:4 n-6) | ATP + CoA + ocosatetraenoate (C22:4, n-6) <=> AMP + ocosatetraenoyl-CoA (C22:4CoA, n-6) + Diphosphate | cytoplasm | - | NM_001995.2 or NM_203372.1 or NM_203379.1 or NM_001009185.1 or NM_004457.3 or NM_022977.1 or NM_016234.3 or NM_004458.1 or NM_203380.1 or NM_015256.2 | -
FACOAL203n6: fatty-acid--CoA ligase (eicosatrienoate, C20:3 n-6), hepatocyte | ATP + CoA + eicosatrienoate (C20:3, n-6) <=> AMP + eicosatrienoyl-CoA (C20:3CoA, n-6) + Diphosphate | cytoplasm | - | NM_004458.1 or NM_203380.1 or NM_015256.2 or NM_203372.1 or NM_203379.1 or NM_001009185.1 or NM_004457.3 or NM_022977.1 or NM_016234.3 or NM_001995.2 | -
FACOAL183n3: fatty-acid--CoA ligase (octadecadienoate, C18:3 n-3), hepatocyte | ATP + CoA + octadecatrienoate (C18:3, n-3) <=> AMP + octadecatrienoyl-CoA (C18:3CoA, n-3) + Diphosphate | cytoplasm | - | NM_203372.1 or NM_203380.1 or NM_016234.3 or NM_004457.3 or NM_022977.1 or NM_203379.1 or NM_015256.2 or NM_004458.1 or NM_001009185.1 or NM_001995.2 | -
DESAT184n3: stearoyl-CoA desaturase (C18:3CoA, n3 -> C18:4CoA, n3) | H+ + NADPH + O2 + octadecatrienoyl-CoA (C18:3CoA, n-3) => 2 H2O + NADP+ + stearidonyl coenzyme A (C18:4CoA, n-3) | cytoplasm | - | NM_021727.3 or NM_004265.2 | -
FAEL204n3: fatty-acyl-CoA elongation (C20:4CoA, n3) | 5 H+ + Malonyl-CoA + 4 NADPH + O2 + stearidonyl coenzyme A (C18:4CoA, n-3) => CO2 + CoA + eicosatetraenoyl-CoA (C20:4CoA, n-3) + 3 H2O + 4 NADP+ | cytoplasm | - | - | -
DESAT205n3: fatty acyl-CoA desaturase (C20:4CoA, n3 -> C20:5CoA, n3) | eicosatetraenoyl-CoA (C20:4CoA, n-3) + H+ + NADH + O2 => eicosapentaenoyl-CoA (C20:5CoA, n-3) + 2 H2O + NAD+ | cytoplasm | - | NM_013402.3 | -
FACOAL205n3: fatty-acid--CoA ligase (eicosapentaenoate, C20:5 n-3) | ATP + CoA + eicosapentaenoate (C20:5, n-3) <=> AMP + eicosapentaenoyl-CoA (C20:5CoA, n-3) + Diphosphate | cytoplasm | - | NM_203372.1 or NM_203379.1 or NM_001009185.1 or NM_001995.2 or NM_004457.3 or NM_022977.1 or NM_016234.3 or NM_004458.1 or NM_203380.1 or NM_015256.2 | -
FAEL225n3: fatty-acyl-CoA elongation (C22:5CoA, n3) | eicosapentaenoyl-CoA (C20:5CoA, n-3) + 5 H+ + Malonyl-CoA + 4 NADPH + O2 => CO2 + CoA + docosapentaenoyl-CoA (C22:5CoA, n-3) + 3 H2O + 4 NADP+ | cytoplasm | - | - | -
DESAT226n3: fatty acyl-CoA desaturase (C22:5CoA, n3 -> C22:6CoA, n3) | docosapentaenoyl-CoA (C22:5CoA, n-3) + H+ + NADPH + O2 => docosahexaenoyl-CoA (C22:6CoA, n-3) + 2 H2O + NADP+ | cytoplasm | - | - | -
FACOAL226n3: fatty-acid--CoA ligase (docosahexaenoate, C22:6 n-3) | ATP + CoA + docosahexaenoate (C22:6, n-3) <=> AMP + docosahexaenoyl-CoA (C22:6CoA, n-3) + Diphosphate | cytoplasm | - | NM_001995.2 or NM_004457.3 or NM_022977.1 or NM_016234.3 or NM_004458.1 or NM_203380.1 or NM_015256.2 or NM_203372.1 or NM_203379.1 or NM_001009185.1 | -
FACOAL225n3: fatty-acid--CoA ligase (docosapentaenoate, C22:5 n-3) | ATP + CoA + docosapentaenoate (C22:5, n-3) <=> AMP + docosapentaenoyl-CoA (C22:5CoA, n-3) + Diphosphate | cytoplasm | - | NM_203372.1 or NM_203379.1 or NM_001009185.1 or NM_001995.2 or NM_004457.3 or NM_022977.1 or NM_016234.3 or NM_004458.1 or NM_203380.1 or NM_015256.2 | -
FACOAL204n3: fatty-acid--CoA ligase (eicosatetraenoate, C20:4 n-3) | ATP + CoA + eicosatetraenoate (C20:4, n-3) <=> AMP + eicosatetraenoyl-CoA (C20:4CoA, n-3) + Diphosphate | cytoplasm | - | NM_004458.1 or NM_203380.1 or NM_015256.2 or NM_203372.1 or NM_203379.1 or NM_001009185.1 or NM_004457.3 or NM_022977.1 or NM_016234.3 or NM_001995.2 | -
FACOAL220: fatty-acid--CoA ligase (docosanoate, C22:0) | ATP + CoA + docosanoate (n-C22:0) <=> AMP + docosanoyl-CoA (C22:0CoA) + Diphosphate | cytoplasm | - | NM_203372.1 or NM_203379.1 or NM_001009185.1 or NM_004457.3 or NM_022977.1 or NM_016234.3 or NM_004458.1 or NM_203380.1 or NM_015256.2 or NM_001995.2 | -
FACOAavg_Hsa_Hep: Average fatty acyl-coa, hepatocyte | ATP + CoA + 0.005 docosahexaenoate (C22:6, n-3) + 0.002 docosapentaenoate (C22:5, n-3) + 0.002 docosapentaenoate (C22:5, n-6) + 0.013 dodecanoate (C12:0) + 0.001 Eicosanoate (n-C20:0) + 0.003 eicosenoate (C20:1, n-9) + 0.001 eicosapentaenoate (C20:5, n-3) + 0.004 eicosatrienoate (C20:3, n-6) + 0.001 eicosatrienoate (C20:3,n-9) + 0.027 eicosatetraenoate (C20:4, n-6) + 0.355 hexadecanoate (n-C16:0) + 0.06 hexadecenoate (C16:1, n-7) + 0.001 heptadecanoate (C17:0) + 0.073 octadecanoate (n-C18:0) + 0.285 octadecenoate (C18:1, n-9) + 0.002 octadecatrienoate (C18:3, n-3) + 0.001 octadecatrienoate (C18:3, n-6) + 0.124 octadecadienoate (C18:2, n-6) + 0.002 ocosatetraenoate (C22:4, n-6) + 0.003 pentadecanoate (C15:0) + 0.034 tetradecanoate (C14:0) + 0.001 tetradecenoate (C14:1, n-7) <=> AMP + 0.001 average fatty-acyl CoA, human hepatocyte + Diphosphate | cytoplasm | - | NM_001995.2 or NM_015256.2 or NM_022977.1 or NM_016234.3 or NM_203380.1 or NM_004457.3 or NM_203372.1 or NM_004458.1 or NM_001009185.1 or NM_203379.1 | -

Genes: NM_004845.3, NM_005017.2, NM_024906.1, NM_001037582.1, NM_005063.4, NM_004265.2, NM_021727.3, NM_013402.3, NM_203372.1, NM_203379.1, NM_015256.2, NM_004457.3, NM_022977.1, NM_016234.3, NM_001009185.1, NM_004458.1, NM_203380.1, NM_001995.2